3-methylpentyl(4-sulphamoylphenyl)carbamate
Homo sapiens, Comparative Toxicogenomics Database, MeSH C000631765

3-methylpentyl(4-sulphamoylphenyl)carbamate results in decreased activity of protein:
- CA1, CA2 (PMID 31124389)
